MNXR205235: reaction in the MetaNetX namespace

Reaction: (12S)-hydroperoxy-(5Z,8Z,10E,14Z)-eicosatetraenoate = 10-Hydroxy-11S,12S-Epoxy-5Z,8Z,14Z-Eicosatrienoic Acid
Mass and charge balanced.
Compounds:
- (12S)-hydroperoxy-(5Z,8Z,10E,14Z)-eicosatetraenoate (MNXM1368929; chebi:57444), C20H31O4, charge -1, SMILES CCCCC/C=C\C[C@@H](/C=C/C=C\C/C=C\CCCC(=O)[O-])OO
- 10-Hydroxy-11S,12S-Epoxy-5Z,8Z,14Z-Eicosatrienoic Acid (MNXM1560543; vmhM:M02098), C20H31O4, charge -1, SMILES CCCCC/C=C\C[C@@H]1OC1C(O)/C=C\C/C=C\CCCC(=O)[O-]

The same reaction in each source database:
- VMH HMR_1041: 12-Hydroperoxyeicosa-5,8,10,14-tetraenoate => 10-Hydroxy-11S,12S-Epoxy-5Z,8Z,14Z-Eicosatrienoic Acid
